ZNF668
Organism: Homo sapiens
Identifier: Q96K58
Protein name: Zinc finger protein 668

Regulation collected from pathway and interaction resources:
FOXP3 (Forkhead box protein P3) regulates transcription of ZNF668 [HTRIdb; PMID 20554955]

Intercellular roles and location: intracellular